habenariol
organism not stated, Comparative Toxicogenomics Database, MeSH C118940

Effects on cell and tissue processes:
- habenariol affects the reaction [cupric chloride results in increased membrane lipid catabolic process] (PMID 10190047)
